Nuclear pore complex
Organism: Mus musculus
Complex Portal accession: CPX-4474
Also called: NPC

The nuclear pore complex (NPC) is a large assembly embedded in the nuclear envelope of eukaryotic cells. The NPC exclusively mediates all transport between cytoplasm and nucleus. A single NPC in a human cell can transport up to 80 MDa of material within 1 second. The nuclear basket subunits play an active role in transcription, transcriptional memory and chromatin organization by recruiting members of the transcription machinery to the nuclear side of the NCP.

Properties: The nuclear pore complex has a hollow cylindrical shape with eight-fold rotational symmetry along the axis perpendicular to the nuclear envelope. The central channel of the pore has a diameter of ~60 nm diameter. The nucleoporin proteins (NUPs) assemble into several sub-complexes that form higher-order structures called spokes. Eight spokes assemble into larger modules: coaxial outer and inner rings form a symmetric core scaffold, which is connected to a membrane ring, a nuclear basket and cytoplasmic RNA export complexes. The scaffold surrounds a central channel that is formed in part by multiple intrinsically disordered Phe-Gly (FG) repeat motifs that extend from nucleoporins termed FG NUPs. These FG motifs mediate selective nucleocytoplasmic transport through specific interactions with nuclear transport factors, which carry their cognate macromolecular cargoes. There are a total of 32 repeating Nup107 subcomplexes (also known as Y subcomplex) consisting of 10 subunits, Nup37, Nup43, Nup85, Nup96, Nup107, Nup133, Nup160, Sec13, Seh1 and Elys. They are arranged in four rings of 8 subcomplexes, 2 rings each making up the main components of the nuclear and cytoplasmic rings (NR, CR). Within each CR and NR, there are 2 rings of 8, the inner and outer rings. NRs and CRs have an inner diameter of ~84 nm. The inner ring complex (IRC) consists of Nup35, Nup93, Nup155, Nup188 and Nup205. 32 repeated units are arranged in a head-to-tail fashion into two horizontally stacked rings on each side of the NPC, thereby forming a structure composed of four overlapping rings. The trimeric Nup54-Nup58-Nup62 complex is anchored to the IRC via Nup93. The inner ring harbours the central transport channel and diffusion barrier of the NPC, preventing macromolecules larger than ~40 kDa from freely diffusing across the nuclear envelope. Nup358/Rbp2, subcomplex Nup62-Nup88-Nup214, Aaas, Nup98, Nup42 (human CG1), Gle1 and Rae1 localize to the cytoplasmic side and contribute to the cytoplasmic filaments, whereas Nup50, Nup153 and Tpr localize to the nuclear side and form the nuclear basket. Nup98 and Rae1 may occur on the cytoplasmic and nuclear side while Nup62 may occur on the cytoplasmic side and the inner channel. Subcomplex Nup62-Nup88-Nup214 also binds the IRC. Ndc1, Nup210 and Pom121 are transmembrane NUPs while Tmem33 (Q9CR67) is a putative transmembrane NUP. MW 50-112 MDa.

Gene Ontology: nuclear pore (GO:0005643); nucleocytoplasmic transport (GO:0006913); nuclear envelope (GO:0005635)

Components:
- Nup153 (Nuclear pore complex protein Nup153, UniProt E9Q3G8)
- Tpr (Nucleoprotein TPR, UniProt F6ZDS4)
- Aaas (Aladin, UniProt P58742)
- Nup43 (Nucleoporin Nup43, UniProt P59235)
- Nup62 (Nuclear pore glycoprotein p62, UniProt Q63850)
- Nup98 processed chain (Nuclear pore complex protein Nup98-Nup96, UniProt Q6PFD9-PRO_0000421837)
- Nup98 processed chain (Nuclear pore complex protein Nup98-Nup96, UniProt Q6PFD9-PRO_0000421838)
- Nup205 (UniProt Q6ZQG1)
- Nup188 (Nucleoporin NUP188, UniProt Q6ZQH8)
- Nup214 (Nuclear pore complex protein Nup214, UniProt Q80U93)
- Nup107 (Nuclear pore complex protein Nup107, UniProt Q8BH74)
- Nup93 (Nuclear pore complex protein Nup93, UniProt Q8BJ71)
- Nup54 (Nuclear pore complex protein Nup54, UniProt Q8BTS4)
- Rae1 (mRNA export factor, UniProt Q8C570)
- Nup88 (Nuclear pore complex protein Nup88, UniProt Q8CEC0)
- Nup42 (Nucleoporin NUP42, UniProt Q8CIC2)
- Ahctf1 (Protein ELYS, UniProt Q8CJF7)
- Pom121 (Nuclear envelope pore membrane protein POM 121, UniProt Q8K3Z9)
- Nup133 (Nuclear pore complex protein Nup133, UniProt Q8R0G9)
- Seh1l (Nucleoporin SEH1, UniProt Q8R2U0)
- Gle1 (mRNA export factor GLE1, UniProt Q8R322)
- Nup58 (Nucleoporin p58/p45, UniProt Q8R332)
- Nup85 (Nuclear pore complex protein Nup85, UniProt Q8R480)
- Nup35 (Nucleoporin NUP35, UniProt Q8R4R6)
- Ndc1 (Nucleoporin NDC1, UniProt Q8VCB1)
- Nup155 (Nuclear pore complex protein Nup155, UniProt Q99P88)
- Nup37 (Nucleoporin Nup37, UniProt Q9CWU9)
- Sec13 (Protein SEC13 homolog, UniProt Q9D1M0)
- Ranbp2 (E3 SUMO-protein ligase RanBP2, UniProt Q9ERU9)
- Nup50 (Nuclear pore complex protein Nup50, UniProt Q9JIH2)
- Nup210 (Nuclear pore membrane glycoprotein 210, UniProt Q9QY81)
- Nup160 (Nuclear pore complex protein Nup160, UniProt Q9Z0W3)

Evidence: biological system reconstruction evidence based on inference from background scientific knowledge used in manual assertion (ECO:0005547)
References: PMID 26416747, PMID 27016207, PMID 12791264, PMID 23090414, PMID 27999437, PMID 24315095